glnA regulon
Prochlorococcus marinus str. MIT 9313, RegPrecise 3

Biological process: Nitrogen assimilation
Effector: L-glutamine
Regulator family: RF01739
Regulog: glnA - Cyanobacteria
Regulator type: RNA regulatory element
Size: 3 genes in 1 operons
Method: comparative genomics reconstruction; positions are relative to the first gene's start codon

Regulated operons:
Operon PMT1479-PMT1480-glnK
  Element: ACGTTGAGCTAGGTC... at -137 (score 35.2)
  PMT1479: possible Extracellular link domain
  PMT1480: hypothetical protein
  glnK (PMT1481): Nitrogen regulatory protein P-II
